Pathway figure: Predicted target genes of miR-125a-5p and let-7e-5p in the Inflammatory response molecular network
Paper: Multi-Step Regulation of the TLR4 Pathway by the miR-125a~99b~let-7e Cluster. Graziella Curtale, et al. Front Immunol. 2018;9:2037. PMC6137199, F6
Possible Homo sapiens genes, matched automatically to the figure's text: IL2, IL10, TSLP, VEGFA, CCR2, CRP, CXCL13, TNF, OSM, OSMR, IL10RA, LIFR, ULBP1, ICOS, PTGFR, ICAM2, CTLA4, SULF2, PTPRO, CD6, ABCC1, ITGAM, TICAM2, KIT, ITGAX, OSCAR, FPR2, ITGAL, F7, SOCS4, PTAFR, GALNS, FES, ITPA, IRAK3, MAPK12, TRAF1, MAPK14, JAK3, RNF216, 100187907, PTGS2, CYLD, KLF3, KLF4, SMAD4, FOS, PPARG, ABCG2, SYK

Caption: Predicted target genes of miR-125a-5p and let-7e-5p in the Inflammatory response molecular network. The Inflammatory response molecular network was extracted using the IPA analysis knowledge database and used to display functional relationships with predicted target genes of miR-125a-5p (green), let-7e-5p (red), or both (yellow). Genes not predicted as targets are in black. The Toll-Like receptor pathway (boxed) shows a significant enrichment of genes predicted as direct targets of the miR-125a~99b~let-7e cluster (p = 1.42 × 10−5).
